A KEGG ortholog group

## Functional classification
KEGG Orthology (KO) > Brite Hierarchies > Protein families: signaling and cellular processes > Transporters
Transporters > ABC transporters, prokaryotic type > Metallic cation, iron-siderophore and vitamin B12 transporters > Cobalamin transporter

Name of this ortholog: cobalamin transport system substrate-binding protein
KEGG ortholog K25034
Symbol: btuF

## Genes in model organisms
Bacillus subtilis subsp. subtilis 168: yvrC

## Cross-references
COG: COG0614
TC: 3.A.1.13.2 3.A.1.14.9 3.A.1.14.26

## References
Rodionova IA et al. Genomic distribution of B-vitamin auxotrophy and uptake transporters in environmental bacteria from the Chloroflexi phylum. Environ Microbiol Rep 7:204-10 (2015) doi:10.1111/1758-2229.12227
